GAIT complex

Organism: Homo sapiens

Subunits
Bifunctional glutamate/proline--tRNA ligase (EPRS, UniProt P07814), EC 6.1.1.17; 6.1.1.15. Catalyzes the attachment of the cognate amino acid to the corresponding tRNA in a two-step reaction: the amino acid is first activated by ATP to form a covalent intermediate with AMP and is then transferred to the acceptor end of the cognate tRNA. Component of the GAIT (gamma interferon-activated inhibitor of translation) complex which mediates interferon-gamma-induced transcript-selective translation inhibition in inflammation processes. Upon interferon-gamma activation and subsequent phosphorylation dissociates from the multisynthetase complex and assembles into the GAIT complex which binds to stem loop-containing GAIT elements in the 3'-UTR of diverse inflammatory mRNAs (such as ceruplasmin) and suppresses their translation.
Glyceraldehyde-3-phosphate dehydrogenase (GAPDH, UniProt P04406), EC 1.2.1.12; 2.6.99.-. Has both glyceraldehyde-3-phosphate dehydrogenase and nitrosylase activities, thereby playing a role in glycolysis and nuclear functions, respectively. Participates in nuclear events including transcription, RNA transport, DNA replication and apoptosis. Nuclear functions are probably due to the nitrosylase activity that mediates cysteine S-nitrosylation of nuclear target proteins such as SIRT1, HDAC2 and PRKDC. Modulates the organization and assembly of the cytoskeleton. Facilitates the CHP1-dependent microtubule and membrane associations through its ability to stimulate the binding of CHP1 to microtubules (By similarity). Glyceraldehyde-3-phosphate dehydrogenase is a key enzyme in glycolysis that catalyzes the first step of the pathway by converting D-glyceraldehyde 3-phosphate (G3P) into 3-phospho-D-glyceroyl phosphate. Component of the GAIT (gamma interferon-activated inhibitor of translation) complex which mediates interferon-gamma-induced transcript-selective translation inhibition in inflammation processes. Upon interferon-gamma treatment assembles into the GAIT complex which binds to stem loop-containing GAIT elements in the 3'-UTR of diverse inflammatory mRNAs (such as ceruplasmin) and suppresses their translation.
60S ribosomal protein L13a (RPL13A, UniProt P40429). Associated with ribosomes but is not required for canonical ribosome function and has extra-ribosomal functions. Component of the GAIT (gamma interferon-activated inhibitor of translation) complex which mediates interferon-gamma-induced transcript-selective translation inhibition in inflammation processes. Upon interferon-gamma activation and subsequent phosphorylation dissociates from the ribosome and assembles into the GAIT complex which binds to stem loop-containing GAIT elements in the 3'-UTR of diverse inflammatory mRNAs (such as ceruplasmin) and suppresses their translation. In the GAIT complex interacts with m7G cap-bound eIF4G at or near the eIF3-binding site and blocks the recruitment of the 43S ribosomal complex. Involved in methylation of rRNA.
Heterogeneous nuclear ribonucleoprotein Q (SYNCRIP, UniProt O60506). Heterogenous nuclear ribonucleoprotein (hnRNP) implicated in mRNA processing mechanisms. Component of the CRD-mediated complex that promotes MYC mRNA stability. Isoform 1, isoform 2 and isoform 3 are associated in vitro with pre-mRNA, splicing intermediates and mature mRNA protein complexes. Isoform 1 binds to apoB mRNA AU-rich sequences. Isoform 1 is part of the APOB mRNA editosome complex and may modulate the postranscriptional C to U RNA-editing of the APOB mRNA through either by binding to A1CF (APOBEC1 complementation factor), to APOBEC1 or to RNA itself. May be involved in translationally coupled mRNA turnover. Implicated with other RNA-binding proteins in the cytoplasmic deadenylation/translational and decay interplay of the FOS mRNA mediated by the major coding-region determinant of instability (mCRD) domain. Interacts in vitro preferentially with poly(A) and poly(U) RNA sequences. Isoform 3 may be involved in cytoplasmic vesicle-based mRNA transport through interaction with synaptotagmins. Component of the GAIT (gamma interferon-activated inhibitor of translation) complex which mediates interferon-gamma-induced transcript-selective translation inhibition in inflammation processes. Upon interferon-gamma activation assembles into the GAIT complex which binds to stem loop-containing GAIT elements in the 3'-UTR of diverse inflammatory mRNAs (such as ceruplasmin) and suppresses their translation; seems not to be essential for GAIT complex function.